# GNAI2
Organism: Homo sapiens
Protein name: Guanine nucleotide-binding protein G(i) subunit alpha-2

Ligands in cell-cell communication lists:
1. ADCY1 (Adenylate cyclase type 1): listed by Baccin 2019 (via LIANA), OmniPath ligrecextra; most lists have ligand and receptor the other way round; PMID 2121366
2. ADRA2A (Alpha-2A adrenergic receptor): listed by Baccin 2019 (via LIANA), OmniPath ligrecextra; most lists have ligand and receptor the other way round; PMID 7887906
3. ADRA2B (Alpha-2B adrenergic receptor): listed by Baccin 2019 (via LIANA), OmniPath ligrecextra; most lists have ligand and receptor the other way round; PMID 2169434
4. AGTR2 (Type-2 angiotensin II receptor): listed by Baccin 2019 (via LIANA), OmniPath ligrecextra; most lists have ligand and receptor the other way round; PMID 8663053, 11055978
5. CHRM1 (Muscarinic acetylcholine receptor M1): listed by Baccin 2019 (via LIANA), OmniPath ligrecextra; most lists have ligand and receptor the other way round; PMID 16189514, 8190105
6. DRD2 (Dopamine receptor D2): listed by Baccin 2019 (via LIANA), OmniPath ligrecextra; most lists have ligand and receptor the other way round; PMID 10978845
7. MTNR1A (Melatonin receptor type 1A): listed by Baccin 2019 (via LIANA), OmniPath ligrecextra; most lists have ligand and receptor the other way round; PMID 10598579, 17145710, 17215244
8. OPRD1 (Delta-type opioid receptor): listed by Baccin 2019 (via LIANA), OmniPath ligrecextra; most lists have ligand and receptor the other way round; PMID 1671672
9. TSHR (Thyrotropin receptor): listed by Baccin 2019 (via LIANA), OmniPath ligrecextra; most lists have ligand and receptor the other way round; PMID 8552586, 17891229
10. EDNRA (Endothelin-1 receptor): listed by Cellinker (via LIANA); most lists have ligand and receptor the other way round
11. EDNRB (Endothelin receptor type B): listed by Cellinker (via LIANA); most lists have ligand and receptor the other way round
12. IGF1R (Insulin-like growth factor 1 receptor): listed by Cellinker (via LIANA); most lists have ligand and receptor the other way round
13. MTNR1B (Melatonin receptor type 1B): listed by Baccin 2019 (via LIANA); most lists have ligand and receptor the other way round